Organism: Mus musculus

Ligands in cell-cell communication lists:
Calm1 (Calmodulin-1): listed by Cain 2020, CellTalkDB, OmniPath ligrecextra; PMID 32075037, 29724949, 10880439, 10026195

Receptor: Kcnn4
Protein name: Intermediate conductance calcium-activated potassium channel protein 4